CAMK2A (calcium/calmodulin dependent protein kinase II alpha)
Bos taurus, PhosphoSitePlus kinase-substrate dataset

Notation: residue and position, then seven residues on each side, with modifiable residues in lower case

Substrates (6):
- MAPT (microtubule associated protein tau): S423 SNVSSTGsIDMVDSP (in vitro, human kinase)
- MPZ (myelin protein zero): S233 SRSTKAAsEKKTKGL in Myelin-PO_C (in vitro, human kinase); S210 HKTAKDAsKRGRQTP in Myelin-PO_C (in vitro, human kinase)
- NEFL (neurofilament light chain): S58 LSVRRsYsSSSGsLM in Filament_head (in vitro, human kinase); S67 SSGsLMPsLEsLDLS in Filament_head (in vitro, human kinase); S70 sLMPsLEsLDLSQVA in Filament_head (in vitro, human kinase)
- SYN1 (synapsin I): S605 AGPTRQAsQAGPMPR (in vitro, human kinase)
- TNNT2 (troponin T2, cardiac type): T191 GYIQKAQtERKsGKR in Troponin (in vitro, human kinase)
- VIM (vimentin): S26 GTASRPSsTRSYVTT in Filament_head (in vitro, human kinase); S412 EGEESRIsLPLPNFS (in vitro, human kinase); S66 GVYATRSsAVRLRsG in Filament_head (in vitro, human kinase); S72 SsAVRLRsGVPGVRL in Filament_head (in vitro, human kinase); S39 TTSTRTYsLGSALRP in Filament_head (in vitro, human kinase)
